Organism: Homo sapiens

Receptors in cell-cell communication lists:
LAMP1 (Lysosome-associated membrane glycoprotein 1): listed by Baccin 2019 (via LIANA), Cellinker (via LIANA), LIANA consensus, LRdb, NicheNet v2, OmniPath ligrecextra, Ramilowski 2015, connectomeDB2020, iTALK; secreted ligand; literature supported; PMID 20382373
CD63 (CD63 antigen): listed by LIANA consensus, NicheNet v2, connectomeDB2020; secreted ligand; PMID 17708745
LAMP2 (Lysosome-associated membrane glycoprotein 2): listed by LIANA consensus, NicheNet v2, connectomeDB2020; secreted ligand; PMID 17708745

Ligand: AMELY
Protein name: Amelogenin, Y isoform